taurine biosynthesis I
Source: HumanCyc, through Pathway Commons. Organism: Homo sapiens.
These relations were computed from reaction records, so a cited paper may support only one of the underlying steps.

Binary relations derived from the pathway's reactions:
CDO1 catalyses a step that precedes the step catalysed by CSAD [PMID 236774, 17135237, 22718265].
CSAD catalyses a step that precedes the step catalysed by FMO1 [PMID 236774, 22718265, 32156684].
L-cysteine zwitterion is consumed under control of CDO1 [PMID 17135237].
hypotaurine zwitterion is consumed under control of FMO1 [PMID 32156684].
3-sulfino-L-alanine(1-) is consumed under control of CSAD [PMID 236774, 22718265].
L-cysteine zwitterion is used to produce 3-sulfino-L-alanine(1-) [PMID 17135237].
hypotaurine zwitterion is used to produce taurine zwitterion [PMID 32156684].
3-sulfino-L-alanine(1-) is used to produce hypotaurine zwitterion [PMID 236774, 22718265, 23038267, 29372909].
CDO1 controls production of 3-sulfino-L-alanine(1-) [PMID 14514920, 17135237].
CSAD controls production of hypotaurine zwitterion [PMID 236774, 22718265].
FMO1 controls production of taurine zwitterion [PMID 32156684].

Genes (3): CDO1, CSAD, FMO1
Small molecules (4): 3-sulfino-L-alanine(1-); L-cysteine zwitterion; hypotaurine zwitterion; taurine zwitterion